Pathway figure: Unigenes involved in the plant hormone signal transduction pathway in SAM of Oriental hybrid lily
Paper: Transcriptome comparison reveals key candidate genes in response to vernalization of Oriental lily. Wenqi Li, et al. BMC Genomics. 2016;17(1):664. PMC4994294, F4
Possible Homo sapiens genes, matched automatically to the figure's text: EBF1, EBF2, BAK1, BIN2

Caption: Unigenes involved in the plant hormone signal transduction pathway in SAM of Oriental hybrid lily. The genes in red were found by our Illumina sequencing
